Caption: APP bound to the cell surface is primarily processed by the α-secretase favoring the non-amyloidogenic pathway. Endocytosis of APP to the endosomal/lysosomal compartments results in increased β-secretase mediated cleavage and enhanced Aβ-production. The fast internalization rate of LRP1 facilitates APP endocytosis and its processing to Aβ. By contrast, LRP1B and Apoer2 endocytose slowly, which results in a longer residence time of APP at the cell surface promoting non-amyloidogenic processing. Apoer2 is associated with caveolae shifting APP from membrane non-raft to raft domains and thereby facilitating processing by β-secretase. SorLa prevents β-secretase access to APP and subsequent Aβ production by intracellularly shuttling APP to the Golgi compartment.
Paper: LIPOPROTEIN RECEPTORS – AN EVOLUTIONARILY ANCIENT MULTIFUNCTIONAL RECEPTOR FAMILY. Marco Dieckmann, et al. Biol Chem. ;391(11):1341-1363. PMC3529395, F3
Pathway figure: LIPOPROTEIN RECEPTORS – AN EVOLUTIONARILY ANCIENT MULTIFUNCTIONAL RECEPTOR FAMILY
